pronephros development enabled by crk Drer, crkl Drer
Organism: Danio rerio
Type: Gene Ontology causal activity model

Activities:
1. activity of crk [mutant phenotype: PMID 32535035]
   is causally upstream of or within pronephros development [mutant phenotype: PMID 32535035]

2. activity of crkl [mutant phenotype: PMID 32535035]
   is causally upstream of or within pronephros development [mutant phenotype: PMID 32535035]

Gene products: crk, crkl